Pathway: polypeptide chain elongation
Organism: Syntrophomonas wolfei subsp. wolfei (strain DSM 2245B / Goettingen)

Class: Protein biosynthesis

Member: Elongation factor P, gene efp (Swol_0546), UniProt Q0AZH4
  Location: Cytoplasm
  Function: Involved in peptide bond synthesis. Stimulates efficient translation and peptide-bond synthesis on native or reconstituted 70S ribosomes in vitro. Probably functions indirectly by altering the affinity of the ribosome for aminoacyl-tRNA, thus increasing their reactivity as acceptors for peptidyl transferase.
  Evidence for the pathway: by sequence model
